Relations of Homo sapiens ZNF337 in Comparative Toxicogenomics Database, through Pathway Commons
This database curates links between chemicals and genes. Its gene-to-gene pairs are inferred by rule, often only because both genes are linked to the same chemical, so the cited papers may not show a direct effect.

ZNF337 is affected by (S)-colchicine [PMID 24211769]; 3,3',5-triiodo-L-thyronine [PMID 23397585]; 5-aza-2'-deoxycytidine [PMID 23300844]; CGP 52608 [PMID 28238834]; Selenium [PMID 19244175]; Vitamin E [PMID 19244175]; Zinc deficiency [PMID 18593933]; adenine [PMID 24211769]; aflatoxin B1 [PMID 21641981, 22100608]; atrazine [PMID 22378314]; benzo[a]pyrene [PMID 32234424]; caffeine [PMID 35688186]; cisplatin [PMID 23300844, 24211769, 27392435]; ethyl methanesulfonate [PMID 23649840]; formaldehyde [PMID 23649840]; hydrogen peroxide [PMID 21179406]; methyl methanesulfonate [PMID 23649840]; paracetamol [PMID 22230336]; perfluorohexanesulfonic acid [PMID 25812627]; perfluorooctane-1-sulfonic acid [PMID 25812627]; perfluorooctanoic acid [PMID 25812627]; quercetin [PMID 21632981]; valproic acid [PMID 28001369].
ZNF337 is in a complex with RORA.